Toll-like receptor 2 (gene TLR2, UniProt O60603, HMDBP12412); also called Toll/interleukin-1 receptor-like protein 4

Organism: Homo sapiens
Specific function: Cooperates with LY96 to mediate the innate immune response to bacterial lipoproteins and other microbial cell wall components. Cooperates with TLR1 or TLR6 to mediate the innate immune response to bacterial lipoproteins or lipopeptides (PubMed:21078852, PubMed:17889651). Acts via MYD88 and TRAF6, leading to NF-kappa-B activation, cytokine secretion and the inflammatory response. May also activate immune cells and promote apoptosis in response to the lipid moiety of lipoproteins (PubMed:10426995, PubMed:10426996). Recognizes mycoplasmal macrophage-activating lipopeptide-2kD (MALP-2), soluble tuberculosis factor (STF), phenol-soluble modulin (PSM) and B.burgdorferi outer surface protein A lipoprotein (OspA-L) cooperatively with TLR6 (PubMed:11441107). Stimulation of monocytes in vitro with M.tuberculosis PstS1 induces p38 MAPK and ERK1/2 activation primarily via this receptor, but also partially via TLR4 (PubMed:16622205). MAPK activation in response to bacterial peptidoglycan also occurs via this receptor (PubMed:16622205). Acts as a receptor for M.tuberculosis lipoproteins LprA, LprG, LpqH and PstS1, some lipoproteins are dependent on other coreceptors (TLR1, CD14 and/or CD36); the lipoproteins act as agonists to modulate antigen presenting cell functions in response to the pathogen (PubMed:19362712). M.tuberculosis HSP70 (dnaK) but not HSP65 (groEL-2) acts via this protein to stimulate NF-kappa-B expression (PubMed:15809303). Recognizes M.tuberculosis major T-antigen EsxA (ESAT-6) which inhibits downstream MYD88-dependent signaling (shown in mouse) (By similarity). Forms activation clusters composed of several receptors depending on the ligand, these clusters trigger signaling from the cell surface and subsequently are targeted to the Golgi in a lipid-raft dependent pathway. Forms the cluster TLR2:TLR6:CD14:CD36 in response to diacylated lipopeptides and TLR2:TLR1:CD14 in response to triacylated lipopeptides (PubMed:16880211). Required for normal uptake of M.tuberculosis, a process that is inhibited by M.tuberculosis LppM (By similarity).
Domains: LRRCT; (PF01463), TIR (PF01582), LRR_8 (PF13855)

Pathways
Amoebiasis (map05146); Chagas disease (map05142); Coronavirus disease - COVID-19 (map05171); Epstein-Barr virus infection (map05169); Hepatitis B (map05161); Herpes simplex virus 1 infection (map05168); Human immunodeficiency virus 1 infection (map05170); Inflammatory bowel disease (map05321); Legionellosis (map05134); Leishmaniasis (map05140); Lipid and atherosclerosis (map05417); Malaria (map05144); Measles (map05162); Neutrophil extracellular trap formation (map04613); PD-L1 expression and PD-1 checkpoint pathway in cancer (map05235); Phagosome (map04145); PI3K-Akt signaling pathway (map04151); Proteoglycans in cancer (map05205); Rheumatoid arthritis (map05323); Salmonella infection (map05132); Toll-like receptor signaling pathway (map04620); Toxoplasmosis (map05145); Tuberculosis (map05152)

Gene Ontology
Biological process: defense response to virus; innate immune response; positive regulation of oligodendrocyte differentiation; response to hypoxia; inflammatory response; negative regulation of cell proliferation; positive regulation of gene expression; apoptotic process; response to toxin; cellular response to interferon-gamma; signal transduction; learning; response to insulin stimulus; immune response; positive regulation of NF-kappaB transcription factor activity; response to progesterone stimulus; positive regulation of transcription from RNA polymerase II promoter; nitric oxide metabolic process; positive regulation of interferon-beta production; response to fatty acid; MyD88-dependent toll-like receptor signaling pathway; toll-like receptor 2 signaling pathway; central nervous system myelin formation; positive regulation of inflammatory response; positive regulation of interleukin-12 production; leukotriene metabolic process; positive regulation of nitric-oxide synthase biosynthetic process; defense response to Gram-positive bacterium; positive regulation of Wnt receptor signaling pathway; I-kappaB phosphorylation; positive regulation of tumor necrosis factor production; positive regulation of chemokine production; toll-like receptor signaling pathway; cell activation; cellular response to bacterial lipopeptide; cellular response to diacyl bacterial lipopeptide; detection of diacyl bacterial lipopeptide; microglial cell activation; positive regulation of interleukin-6 production; toll-like receptor TLR6:TLR2 signaling pathway; positive regulation of NIK/NF-kappaB signaling; cellular response to lipoteichoic acid; cellular response to triacyl bacterial lipopeptide; detection of triacyl bacterial lipopeptide; interleukin-10 production; microglia development; modulation by symbiont of host defense response; negative regulation of phagocytosis; negative regulation of synapse assembly; neutrophil degranulation; positive regulation of cellular response to macrophage colony-stimulating factor stimulus; positive regulation of interleukin-10 production; positive regulation of interleukin-18 production; positive regulation of interleukin-8 production; positive regulation of matrix metallopeptidase secretion; positive regulation of toll-like receptor signaling pathway; toll-like receptor TLR1:TLR2 signaling pathway
Cellular component: cytoplasm; plasma membrane; integral to plasma membrane; cell surface; membrane raft; Golgi apparatus; cell body; secretory granule membrane; cell projection; phagocytic vesicle membrane; intrinsic component of plasma membrane; Toll-like receptor 1-Toll-like receptor 2 protein complex
Molecular function: identical protein binding; beta-amyloid binding; transmembrane signaling receptor activity; peptidoglycan binding; protein-containing complex binding; NAD(P)+ nucleosidase activity; NAD+ nucleotidase, cyclic ADP-ribose generating; signaling receptor activity; lipopolysaccharide binding; lipopolysaccharide immune receptor activity; pattern recognition receptor activity; Toll-like receptor binding; triacyl lipopeptide binding

References
PMID 15489334, PMID 9435236, PMID 18810425, PMID 11081518, PMID 19924287, PMID 11441107, PMID 16880211, PMID 21618349, PMID 9596645, PMID 9751057, PMID 10426995, PMID 12471095, PMID 15173186, PMID 15809303, PMID 19362712, PMID 20800577, PMID 21078852, PMID 22665377, PMID 23376921, PMID 25385819, PMID 27805901, PMID 17889651, PMID 11476982, PMID 12646604